Reaction: FMNH2 (MNXM1107623) + O2 (MNXM735438) = dialuric acid (MNXM1363700) + 5,6-dimethylbenzimidazole (MNXM1531) + D-erythrose 4-phosphate (MNXM258)
Mass and charge balanced.
Compounds:
- FMNH2 (MNXM1107623; chebi:57618), C17H21N4O9P, charge -2, SMILES CC1=C(C)C=C2C(=C1)NC1=C(NC(=O)NC1=O)N2C[C@H](O)[C@H](O)[C@H](O)COP(=O)([O-])[O-]
- O2 (MNXM735438; chebi:15379), O2, charge 0, SMILES O=O
- dialuric acid (MNXM1363700; chebi:76452), C4H4N2O4, charge 0, SMILES O=C1NC(=O)C(O)C(=O)N1
- 5,6-dimethylbenzimidazole (MNXM1531; chebi:15890), C9H10N2, charge 0, SMILES CC1=C(C)C=C2NC=NC2=C1
- D-erythrose 4-phosphate (MNXM258; chebi:16897), C4H7O7P, charge -2, SMILES O=C[C@H](O)[C@H](O)COP(=O)([O-])[O-]

The same reaction in each source database:
- MetaCyc: FMNH2 + dioxygen => 5,6-dimethylbenzimidazole + D-erythrose 4-phosphate + dialurate

Names: aerobic 5,6-dimethylbenzimidazole synthase
EC numbers: 1.13.11.79 (aerobic 5,6-dimethylbenzimidazole synthase)
Source identifiers: MetaCyc RXN-8771
MetaNetX MNXR197137
